A KEGG ortholog group

This ortholog is dimethyladenosine transferase 1, mitochondrial.
KEGG ortholog K15266
Symbol: TFB1M
EC: 2.1.1.-

[Genes in model organisms]
* Homo sapiens (human): TFB1M
* Mus musculus (house mouse): Tfb1m
* Drosophila melanogaster (fruit fly): mtTFB1
* Caenorhabditis elegans (nematode): tfbm-1
* Rattus norvegicus (rat): Tfb1m
